CTNNBIP1: pathway-derived functional interactions
Reactome functional interaction network. Organism: Homo sapiens.

- CTNNBIP1 is functionally linked, without direction, to [same complex, shared input] CTNNB1.